Organism: Mus musculus
Source: CORUM 5.0

Subunits:
- Dok2
- Nck1
- Pak1
- Tek

Complex: Dok2-Nck1-Pak1-Tek complex